OPTN (optineurin)
Homo sapiens, PhosphoSitePlus regulatory sites

Protein type: Inhibitor
UniProt: Q96CV9

Modified sites with a known effect (4):
- S177 phosphorylation: SSGSSEDsFVEIRMA | function: protein stabilization; molecular association, regulation; intracellular localization | process: cell cycle regulation; autophagy, induced; apoptosis, induced | protein binding: SPTLC3 (induced); RAB8A (disrupted) | note: induces mitophagy; mitophagy, formation of autophagosomes around depolarized mitochondria | PMID 21617041; 22365832; 26376340; 27035970; 27247382; 34099552
- S473 phosphorylation: AQMEVYCsDFHAERA | domain CC2-LZ | function: ubiquitination; intracellular localization | PMID 26365381; 27035970
- K501 ubiquitylation: LQLAVLLkENDAFED | domain CC2-LZ | function: protein degradation | process: autophagy, induced | note: required for proper proteostasis of DBR exposed SOD1 | PMID 32014991
- S513 phosphorylation: FEDGGRQsLMEMQSR | function: ubiquitination; intracellular localization | note: recruitment to depolarized mitochondria,TBK1 activation, mitophagy; recruitment to mitochondria | PMID 26365381; 27035970
